Complex: P2Y purinoceptor 1
Organism: Homo sapiens
Source: CORUM
Cell line: HEK293 cells
Purification: fluorescent resonance energy transfer
Reference: PMID 18270199
In living cells, P2Y1 receptor dimerization was quantitated by an improved version of fluorescence resonance energy transfer donor photobleaching analysis. 44% of the P2Y1 receptors expressed in HEK293 cell membranes exist as dimers in the resting state, inducible by agonist exposure to give 85-100% dimerization. Monomer and constitutive dimers are fully active. Agonist-induced dimerization follows desensitization and is fully reversible upon withdrawal of agonist (PMID: 18270199).
Synonyms: P2RY1 homodimer
Functions: plasma membrane; G protein-coupled receptor signaling pathway; G protein-coupled purinergic nucleotide receptor signaling pathway; calcium ion homeostasis; cellular response to ATP

Subunits (1):
- P2RY1 (purinergic receptor P2Y1): P2Y purinoceptor 1; 2 copies
